One lipid class (a kind of Globoside MSGG), from SwissLipids.
SMILES: [C@H]([C@@H]([C@@H](CCCCCCCCCCCCCC)O)O)(NC(=O)*)CO[C@@H]1O[C@@H]([C@@H](O[C@@H]2O[C@@H]([C@H](O[C@@H]3[C@@H]([C@@H](O[C@H]4[C@@H]([C@H]([C@H]([C@H](O4)CO)O)O[C@H]5[C@@H]([C@@H](O[C@]6(O[C@@]([C@@H]([C@H](C6)O)NC(C)=O)([H])[C@@H]([C@@H](CO)O)O)C([O-])=O)[C@H]([C@@H](CO)O5)O)O)NC(C)=O)[C@H]([C@@H](CO)O3)O)O)[C@@H]([C@H]2O)O)CO)[C@@H]([C@H]1O)O)CO

The entry described above is Globoside MSGG (t18:0).